Peptidase M16
Organism: Homo sapiens
Source: UniProt family, family

Members (7):
- IDE, NRDC, PITRM1, PMPCA, PMPCB, UQCRC1, UQCRC2